Caption: Relevant bacterial systems and factors implicated in the regulation of P. aeruginosa biofilm formation. (1) Quorum sensing system; (2) Two-component regulatory system GacS/GacA and RetS/LadS (RR: response regulator domain receiver; P: phosphorylation) pathway; (3) Exopolysaccharides production and c-di-GMP pool regulation. See text for explanation.
Paper: The Formation of Biofilms by Pseudomonas aeruginosa: A Review of the Natural and Synthetic Compounds Interfering with Control Mechanisms. Tsiry Rasamiravaka, et al. Biomed Res Int. 2015;2015:759348. PMC4383298, F2
Pathway figure: Relevant bacterial systems and factors implicated in the regulation of P
